MNXR171377: reaction in the MetaNetX namespace

Reaction: (2S)-2-amino-4-{[(1S)-1-carboxy-2-(1H-imidazol-4-yl)ethyl]amino}butanoate (MNXM1100641) + H(+) (MNXM1) + pyruvate (MNXM23) + NADPH (MNXM738702) = yersinopine (MNXM1100661) + NADP(+) (MNXM5) + H2O (WATER)
Mass and charge balanced.
Compounds:
- (2S)-2-amino-4-{[(1S)-1-carboxy-2-(1H-imidazol-4-yl)ethyl]amino}butanoate (MNXM1100641; chebi:143196), C10H16N4O4, charge 0, SMILES [NH3+][C@@H](CC[NH2+][C@@H](CC1=CNC=N1)C(=O)[O-])C(=O)[O-]
- H(+) (MNXM1; mnx:PROTON), H, charge 1, SMILES [H+]
- pyruvate (MNXM23; chebi:15361), C3H3O3, charge -1, SMILES CC(=O)C(=O)[O-]
- NADPH (MNXM738702; chebi:57783), C21H26N7O17P3, charge -4, SMILES NC(=O)C1=CN([C@@H]2O[C@H](COP(=O)([O-])OP(=O)([O-])OC[C@H]3O[C@@H](N4C=NC5=C4N=CN=C5N)[C@H](OP(=O)([O-])[O-])[C@@H]3O)[C@@H](O)[C@H]2O)C=CC1
- yersinopine (MNXM1100661; chebi:143224), C13H19N4O6, charge -1, SMILES CC([NH2+][C@@H](CC[NH2+][C@@H](CC1=CNC=N1)C(=O)[O-])C(=O)[O-])C(=O)[O-]
- NADP(+) (MNXM5; chebi:58349), C21H25N7O17P3, charge -3, SMILES NC(=O)C1=CC=C[N+]([C@@H]2O[C@H](COP(=O)([O-])OP(=O)([O-])OC[C@H]3O[C@@H](N4C=NC5=C4N=CN=C5N)[C@H](OP(=O)([O-])[O-])[C@@H]3O)[C@@H](O)[C@H]2O)=C1
- H2O (WATER; mnx:WATER), H2O, charge 0, SMILES [H]O[H]
EC numbers: 1.5.1

The same reaction in each source database:
- MetaCyc RXN-19826: yersinopine + H2O + NADP+ <= N-[(3S)-3-amino-3-carboxypropyl]-L-histidine + pyruvate + NADPH + H+
- Rhea 59792: yersinopine + NADP(+) + H2O = (2S)-2-amino-4-{[(1S)-1-carboxy-2-(1H-imidazol-4-yl)ethyl]amino}butanoate + pyruvate + NADPH + H(+)
- ModelSEED rxn45923: H2O + NADP + yersinopine = NADPH + Pyruvate + H+ + (2S)-2-amino-4-{[(1S)-1-carboxy-2-(1H-imidazol-4-yl)ethyl]amino}butanoate
